# hsa-miR-508-3p

Organism: Homo sapiens
Source: miRTarBase
Content: experimentally tested microRNA to target interactions; genes are those of the organism named

Repressed targets with strong evidence (5):
- GSPT1 (G1 to S phase transition 1): Luciferase reporter assay, Western blotting, qRT-PCR (site CCAUGCCCUUUUUUGUACAAUCC); PMID 38099479
- NFKB1 (nuclear factor kappa B subunit 1): Luciferase reporter assay, Western blot, ChIP-seq, Immunohistochemistry, qRT-PCR (site AUAUUUAAACAUGGUUACAAUCA, 5'AUAUUUAAACAUGGUUACAAUCA3'); PMID 26801246
- NR4A3 (nuclear receptor subfamily 4 group A member 3): Luciferase reporter assay, Western blotting, Immunofluorescence, qRT-PCR; PMID 33942991
- PCAT1 (prostate cancer associated transcript 1): Luciferase reporter assay, Western blotting, qRT-PCR; PMID 31920393
- PIKFYVE (phosphoinositide kinase, FYVE-type zinc finger containing): Luciferase reporter assay, qRT-PCR, Western blot; PMID 26302821

Weak evidence from HITS-CLIP, PMID 23313552 (3):
FLOT2, MBNL1, PRICKLE4

Weak evidence from HITS-CLIP, PMID 23824327 (5):
- RAB30 (RAB30, member RAS oncogene family)
- RGS17 (regulator of G protein signaling 17)
- CHRM3 (cholinergic receptor muscarinic 3)
- SATB2 (SATB homeobox 2)
- IL36B (interleukin 36 beta)

Weak evidence from HITS-CLIP, PMID 27418678 (1):
- ZNF268 (zinc finger protein 268)

Weak evidence from PAR-CLIP, HITS-CLIP, PMID 21572407 (1):
- OIP5 (Opa interacting protein 5)

Weak evidence from PAR-CLIP, PMID 20371350 (3):
- NCMAP (non-compact myelin associated protein)
- QRFPR (pyroglutamylated RFamide peptide receptor)
- SRSF1 (serine and arginine rich splicing factor 1)

Weak evidence from PAR-CLIP, PMID 21572407 (6):
C8orf33 CBX4 PCMT1 PUM1 ROBO1 ZNF460

Weak evidence from PAR-CLIP, PMID 22012620 (3):
- BMS1 (BMS1 ribosome biogenesis factor)
- CCSAP (centriole, cilia and spindle associated protein)
- GPR176 (G protein-coupled receptor 176)

Weak evidence from PAR-CLIP, PMID 22100165 (1):
- SSH2 (slingshot protein phosphatase 2)

Weak evidence from PAR-CLIP, PMID 23446348 (8):
CEP19, CNKSR3, EFCAB11, FGD6, GXYLT1, HMGA2, SHMT1, ZBTB18

Weak evidence from PAR-CLIP, PMID 23592263 (17):
ARPP19 ATAD5 CLCC1 F3 IFNLR1 MDM4 MRPS21 NKAPD1 PEDS1 PEDS1-UBE2V1 PPP1R15B RASSF8 SKIL SOCS3 STARD7 UBE2V1 UBQLNL

Weak evidence from PAR-CLIP, PMID 24398324 (3):
MOB4 MTRNR2L10 HSPE1-MOB4

Weak evidence from PAR-CLIP, PMID 26701625 (3):
- PHF7 (PHD finger protein 7)
- VPS18 (VPS18 core subunit of CORVET and HOPS complexes)
- SMS (spermine synthase)

Weak evidence from PAR-CLIP, PMID 27292025 (3):
- GDPGP1 (GDP-D-glucose phosphorylase 1)
- RDH10 (retinol dehydrogenase 10)
- TMEM91 (transmembrane protein 91)
